One subsystem of iSB619, a genome-scale metabolic model of Staphylococcus aureus subsp. aureus N315: 7 reactions and 10 genes.

1. D-fructose transport via PEP:Pyr PTS
   D-Fructose [extracellular space] + Phosphoenolpyruvate [cytosol] -> D-Fructose 1-phosphate [cytosol] + Pyruvate [cytosol]
   Genes: SA_RS03735
   MetaNetX MNXR99661

2. Fructose-1-phosphate kinase, EC 2.7.1.56
   ATP + D-Fructose 1-phosphate -> ADP + D-Fructose 1,6-bisphosphate + H+  (cytosol)
   Genes: SA_RS03730
   Rhea 14216, 14213; MetaNetX MNXR99652

3. Phosphomannomutase, EC 5.4.2.8
   D-Mannose 1-phosphate <-> D-Mannose 6-phosphate  (cytosol)
   Genes: SA_RS13075
   Rhea 11141, 11143; KEGG R01818; MetaNetX MNXR101729

4. Mannose-6-phosphate isomerase, EC 5.3.1.8
   D-Mannose 6-phosphate <-> D-Fructose 6-phosphate  (cytosol)
   Genes: SA_RS11170 or SA_RS13960
   KEGG R01819; MetaNetX MNXR101382

5. D-mannose transport via PEP:Pyr PTS
   D-Mannose [extracellular space] + Phosphoenolpyruvate [cytosol] -> D-Mannose 6-phosphate [cytosol] + Pyruvate [cytosol]
   Genes: SA_RS13955
   MetaNetX MNXR101401

6. Mannitol transport via PEP:Pyr PTS
   D-Mannitol [extracellular space] + Phosphoenolpyruvate [cytosol] -> D-Mannitol 1-phosphate [cytosol] + Pyruvate [cytosol]
   Genes: SA_RS11250 and SA_RS11260
   MetaNetX MNXR101677

7. D sorbitol dehydrogenase  D fructose producing, EC 1.1.1.14, 1.1.1.15
   Nicotinamide adenine dinucleotide + D-Sorbitol <-> D-Fructose + H+ + Nicotinamide adenine dinucleotide - reduced  (cytosol)
   Genes: SA_RS01410 or SA_RS01420
   Rhea 33032, 33033; KEGG R00875; MetaNetX MNXR104283

Subsystem: Fructose and Mannose Metabolism